Pathway figure: Regulators of glioma cancer stem-like quiescence in the niche
Paper: Molecular Mechanisms Governing the Stem Cell’s Fate in Brain Cancer: Factors of Stemness and Quiescence. Valeriia Gulaia, et al. Front Cell Neurosci. 2018;12:388. PMC6252330, Figure 3
Possible Homo sapiens genes, matched automatically to the figure's text: CXCL12, HGF, EGF, CXCR4, TAM, WNT5A

Caption: Cellular and molecular regulators of glioma CSC quiescence in the niche. CSCs can regulate their own state by autocrine mechanism by producing differentiation antagonists (Germlin1) or poise themselves to active growth by synthesizing PEDF and EGF, or by expressing constitutively active form of EGFR (EGFRviii). CSCs can attract immune cells by releasing proinflammatory cytokines (MCP1 for monocytes, IL6 and IL8) and induce their immunosuppressive phenotype (M1 macrophages transform into tumor-associated macrophages (TAMs), effector T cells are induced to T regulatory cells (T regs)) by producing TGFβ. In turn, induced tumor-associated immune cells favor the CSC state by producing TGFβ. Mesenchymal cells CXCL12 can activate PI3K/Akt, IP3 and mitogen activated protein kinase (MAPK) pathways via CXCR4 and PLC/MAPK pathway via CXCR7. IL-8 supports glioma CSCs growth and migration towards endothelial cells. CSCs also regulate their nutrition supply by inducing neo-vascularization via vascular endothelial growth factor (VEGF) production. Stromal cells producing Wnt5a can induce CSC quiescence via Ryk receptor. Differentiated tumor cells can regulate CSCs state via cell-cell contact through Notch signaling.
